# K-RAS

Organism: Kirsten murine sarcoma virus
Source: iPTMnet
Note: the organism is that of the substrates

Substrates (phosphorylation sites) (1):
- K-RAS: T59 (UniProt); PMID 6288698
